Organism: Mus musculus

Ligands in cell-cell communication lists:
- [this receptor]: listed by CellChatDB v2, ConnectomeDB2025; PCDH signalling; cell-cell contact; PMID 35253643, 32694982, 25171406
- Pcdhb12: listed by CellChatDB v2; PCDH signalling; cell-cell contact; PMID 35253643, 32694982
- Pcdhb4: listed by CellChatDB v2; PCDH signalling; cell-cell contact; PMID 35253643, 32694982

Receptor: Pcdhb10